Regulon: NsrR regulon
Species: Polaromonas naphthalenivorans CJ2
Database: RegPrecise 3
Biological process: Nitrosative stress response
Effector: Nitric oxide
Regulator family: Rrf2
Regulator locus tag: Pnap_1327
Regulog: NsrR - Comamonadaceae
Regulator type: Transcription factor
Regulation mode: repressor
Size: 7 genes in 5 operons
Method: comparative genomics reconstruction; positions are relative to the first gene's start codon

Regulated operons:
- PF01152. Site: GATTCATTTAAAATACATC at -78 (score 5.3). Genes: PF01152 (Pnap_1025): Truncated hemoglobin.
- nirK. Site: CATGCATTTAATATGTACA at -155 (score 5). Genes: nirK (Pnap_1326): nitrite reductase, copper-containing.
- PF10006-nnrS. Sites: GGTGTATTATAAATGCATC at -62 (score 5.3); AATGCATCTTTTAAGCACC at -51 (score 4.5). Genes: PF10006 (Pnap_3969): hypothetical protein; nnrS (Pnap_3970): NnrS protein involved in response to NO.
- norB-PF10006. Site: AATGTATTTTATTGGCATG at -104 (score 4.7). Genes: norB (Pnap_1328): Nitric-oxide reductase (EC 1.7.99.7), quinol-dependent; PF10006 (Pnap_1329): hypothetical protein.
- nsrR. Site: CATGCCAATAAAATACATT at -128 (score 4.7). Genes: nsrR (Pnap_1327): Nitrite-sensitive transcriptional repressor NsrR.
